Curated chemical-gene interactions, Comparative Toxicogenomics Database
Organism: Homo sapiens

The compound results in decreased activity of protein:
- CES1 (PMID 35278473)

Interactions in context:
- the compound inhibits the reaction [[CES1 protein results in increased metabolism of Oseltamivir] which results in increased abundance of oseltamivir carboxylate] (PMID 35278473)

Compound: desmethoxyyangonin (MeSH C502657)
